dibenzo(a,l)pyrene
Oncorhynchus mykiss, Comparative Toxicogenomics Database, MeSH C041517

Dibenzo(a,l)pyrene results in increased expression of mRNA:
- ARNT, CD63, CFH, CTSK, CTSS, CYP1A1, DLAT, EEF1A1, EGFR, GAPDH, IFITM3, MAPK8, MMP9, ONCMYK-UBA, PCNA, PLM, PSME1, PSME2, RHOG, SOD1, SULT1A2, TP53 (PMID 22079312)

Dibenzo(a,l)pyrene results in decreased expression of mRNA:
- FGF6, IGF1, MMP, VTG1 (PMID 22079312)

Interactions in context:
- Chlorophyll inhibits the reaction [dibenzo(a,l)pyrene results in increased expression of ARNT mRNA] (PMID 22079312)
- Chlorophyll inhibits the reaction [dibenzo(a,l)pyrene results in increased expression of CD63 mRNA] (PMID 22079312)
- Chlorophyll inhibits the reaction [dibenzo(a,l)pyrene results in increased expression of CFH mRNA] (PMID 22079312)
- Chlorophyll inhibits the reaction [dibenzo(a,l)pyrene results in increased expression of CTSK mRNA] (PMID 22079312)
- Chlorophyll inhibits the reaction [dibenzo(a,l)pyrene results in increased expression of CTSS mRNA] (PMID 22079312)
- Chlorophyll inhibits the reaction [dibenzo(a,l)pyrene results in increased expression of CYP1A1 mRNA] (PMID 22079312)
- Chlorophyll inhibits the reaction [dibenzo(a,l)pyrene results in increased expression of DLAT mRNA] (PMID 22079312)
- Chlorophyll inhibits the reaction [dibenzo(a,l)pyrene results in increased expression of EEF1A1 mRNA] (PMID 22079312)
- Chlorophyll inhibits the reaction [dibenzo(a,l)pyrene results in increased expression of EGFR mRNA] (PMID 22079312)
- Chlorophyll inhibits the reaction [dibenzo(a,l)pyrene results in decreased expression of FGF6 mRNA] (PMID 22079312)
- Chlorophyll inhibits the reaction [dibenzo(a,l)pyrene results in increased expression of GAPDH mRNA] (PMID 22079312)
- [Chlorophyll co-treated with dibenzo(a,l)pyrene] results in increased expression of HAMP mRNA (PMID 22079312)
- Chlorophyll inhibits the reaction [dibenzo(a,l)pyrene results in increased expression of IFITM3 mRNA] (PMID 22079312)
- Chlorophyll inhibits the reaction [dibenzo(a,l)pyrene results in decreased expression of IGF1 mRNA] (PMID 22079312)
- [Chlorophyll co-treated with dibenzo(a,l)pyrene] results in decreased expression of LECT2 mRNA (PMID 22079312)
- Chlorophyll inhibits the reaction [dibenzo(a,l)pyrene results in increased expression of MAPK8 mRNA] (PMID 22079312)
- Chlorophyll inhibits the reaction [dibenzo(a,l)pyrene results in decreased expression of MMP mRNA] (PMID 22079312)
- Chlorophyll inhibits the reaction [dibenzo(a,l)pyrene results in increased expression of MMP9 mRNA] (PMID 22079312)
- Chlorophyll inhibits the reaction [dibenzo(a,l)pyrene results in increased expression of ONCMYK-UBA mRNA] (PMID 22079312)
- Chlorophyll inhibits the reaction [dibenzo(a,l)pyrene results in increased expression of PCNA mRNA] (PMID 22079312)
- Chlorophyll inhibits the reaction [dibenzo(a,l)pyrene results in increased expression of PLM mRNA] (PMID 22079312)
- Chlorophyll inhibits the reaction [dibenzo(a,l)pyrene results in increased expression of PSME1 mRNA] (PMID 22079312)
- Chlorophyll inhibits the reaction [dibenzo(a,l)pyrene results in increased expression of PSME2 mRNA] (PMID 22079312)
- Chlorophyll inhibits the reaction [dibenzo(a,l)pyrene results in increased expression of RHOG mRNA] (PMID 22079312)
- Chlorophyll inhibits the reaction [dibenzo(a,l)pyrene results in increased expression of SOD1 mRNA] (PMID 22079312)
- Chlorophyll inhibits the reaction [dibenzo(a,l)pyrene results in increased expression of SULT1A2 mRNA] (PMID 22079312)
- Chlorophyll inhibits the reaction [dibenzo(a,l)pyrene results in increased expression of TP53 mRNA] (PMID 22079312)
- Chlorophyll inhibits the reaction [dibenzo(a,l)pyrene results in decreased expression of VTG1 mRNA] (PMID 22079312)
